CpgA is pivotal in prevention of 4PE-mediated metabolic gridlock
A bacterial checkpoint protein for ribosome assembly moonlights as an essential metabolite-proofreading enzyme. Ankita J. Sachla, et al. Nat Commun. 2019;10:1526. PMC6449344, Fig. 1

CpgA is pivotal in prevention of 4PE-mediated metabolic gridlock. PtsG functions as a glucose PTS importer (EIIGlc class) working with HPr (Histidine protein), EI (Enzyme I), and PEP (phosphoenolpyruvate) to import glucose (yellow hexagons). Other enzymes and proteins mentioned in the text are shown. Metabolites of glycolysis are depicted in black (enzymes in red), and pentose phosphate pathway intermediates are depicted in green (enzymes in blue). Highlighted arrows illustrate the accidental metabolite 4PE arising from the promiscuous reaction of GapA with erythrose-4-phosphate to generate 4-P-erythronate (4PE), which inhibits GndA/GntZ. CpgA or yeast Pho13 (depicted as purple protein) convert 4PE to erythronate. Inhibition of GndA/GntZ causes accumulation of 6-phosphogluconate which further blocks phosphoglucose isomerase (PGI) leading to a metabolic gridlock in core pathways. A green circle with check mark indicates carbon sources that support growth of the cpgA null mutant, and those carbon sources that lead to intoxication are shown as red circles with cross marks

Candidate Homo sapiens genes, from OCR of the figure and alias matching: HPR, NAGA, RPE, TKT
